Kinetic measurements of one enzymatic reaction
Azospirillum brasilense: With NAD(+) or NADP(+) as acceptor (EC 1.5.1).
  - forward direction; rate law Michaelis-Menten; recombinant; pH 6.5, 30 °C; concentration(NADPH) 0.00015 M, kcat/Km(1-Pyrroline-4S-hydroxy-2-carboxylate) 2.117e+04 ± 750 M^-1 s^-1, concentration(1-Pyrroline-4S-hydroxy-2-carboxylate) 0 to 0.01 M, Km(1-Pyrroline-4S-hydroxy-2-carboxylate) 0.000491 ± 6.3e-05 M, kcat 10.35 ± 0.9667 s^-1
Colwellia psychrerythraea: With NAD(+) or NADP(+) as acceptor (EC 1.5.1).
  - forward direction; rate law Michaelis-Menten; recombinant; pH 6.5, 30 °C; kcat/Km(1-Pyrroline-4S-hydroxy-2-carboxylate) 123.8 ± 2.333 M^-1 s^-1, kcat 1.022 ± 0.2867 s^-1, concentration(1-Pyrroline-4S-hydroxy-2-carboxylate) 0 to 0.01 M, Km(1-Pyrroline-4S-hydroxy-2-carboxylate) 0.00828 ± 0.00245 M, concentration(NADPH) 0.00015 M
Pseudomonas aeruginosa: With NAD(+) or NADP(+) as acceptor (EC 1.5.1), lhpD (Q9I492). Source: Identification and characterization of trans-3-hydroxy-l-proline dehydratase and Δ(1)-pyrroline-2-carboxylate reductase involved in trans-3-hydroxy-l-proline metabolism of bacteria (PMID 24649405).
  - forward direction; rate law Michaelis-Menten; recombinant; pH 7, 30 °C; concentration(NADPH) 0.00015 M, kcat/Km(1-Pyrroline-4S-hydroxy-2-carboxylate) 1.738e+04 ± 800 M^-1 s^-1, Km(1-Pyrroline-4S-hydroxy-2-carboxylate) 0.000835 ± 0.000109 M, concentration(1-Pyrroline-4S-hydroxy-2-carboxylate) 0 to 0.01 M, kcat 14.47 ± 1.183 s^-1

Reaction: H+ + NADPH + 1-Pyrroline-4S-hydroxy-2-carboxylate <-> NADP+ + cis-4-Hydroxy-L-proline (SABIO-RK)
MetaNetX Reaction: MNXR172192